A scenario is the conversion of a defined substrate into a defined product. Each reaction list is pooled over the scenarios named above it and their alternative paths, so a single conversion may use only some of its reactions.

Scenarios: Arabitol to Xylulose5P; Mannitol to Fructose6P; Ribitol to Ribulose5P; Sorbitol to Fructose6P; Xylitol to Xylulose5P
  NAD + D-Mannitol <=> NADH + H+ + D-Fructose (EC 1.1.1.11, 1.1.1.124, 1.1.1.138)
  ATP + D-Fructose <=> ADP + H+ + beta-D-Fructose 6-phosphate (EC 2.7.1.1, 2.7.1.4)
  NAD + Sorbitol <=> NADH + H+ + D-Fructose (EC 1.1.1.124, 1.1.1.138, 1.1.1.14)
  NAD + Ribitol <=> NADH + H+ + D-Ribulose (EC 1.1.1.56)
  ATP + D-Ribulose <=> ADP + H+ + D-Ribulose5-phosphate (EC 2.7.1.16, 2.7.1.47)
  NAD + Xylitol <=> NADH + H+ + D-Lyxulose (EC 1.1.1.9)
  ATP + D-Lyxulose <=> ADP + H+ + D-Xylulose5-phosphate (EC 2.7.1.17)
  NAD + D-Lyxitol <=> NADH + H+ + D-Lyxulose (EC 1.1.1.11)

The SEED subsystem above is Ribitol, Xylitol, Arabitol, Mannitol and Sorbitol utilization.